MNXR149727: R06993

Reaction: Rifamycin Z = Rifamycin W
Not balanced or not checked.
Compounds:
- Rifamycin Z (MNXM1372057; seedM:cpd10421), C35H40NO11, charge -1, SMILES CC1=C(O)C2=C3C(=O)C=C(NC(=O)/C(C)=C\C=C\[C@H](C)[C@H](O)[C@@H](C)[C@@H](O)[C@@H](C)[C@@H]4OC(=O)[C@@H](/C=C(/C)C(=O)C3=C1[O-])[C@H](O)[C@H]4C)C2=O
- Rifamycin W (MNXM734367; chebi:32099), C35H45NO11, charge 0, SMILES CC1=C(O)C2=C3C(=O)C=C(NC(=O)/C(C)=C\C=C\[C@H](C)[C@H](O)[C@@H](C)[C@@H](O)[C@@H](C)[C@H](O)[C@H](C)[C@@H](O)[C@@H](CO)/C=C(\C)C2=O)C(=O)C3=C1O

The same reaction in each source database:
- ModelSEED rxn04800 (R06993): Rifamycin W = 4 H+ + Rifamycin Z
